# CLB2

Organism: Saccharomyces cerevisiae S288C
Source: Gene Ontology annotations (SGD)

Targets (1):
- CDC28 (S000000364), cyclin-dependent serine/threonine-protein kinase CDC28: target of cyclin-dependent protein serine/threonine kinase regulator activity, direct assay, PMID 1731251; target of cyclin-dependent protein serine/threonine kinase regulator activity, mutant phenotype, PMID 1731251; target of cyclin-dependent protein serine/threonine kinase regulator activity, mutant phenotype, PMID 1849457

Regulator gene: S000006323, B-type cyclin CLB2
